L-lysine biosynthesis via DAP pathway in Hydrogenobaculum sp. (strain Y04AAS1)

Class: Amino-acid biosynthesis

Sub-pathway: (S)-tetrahydrodipicolinate from L-aspartate
Step 3 of 4: 4-hydroxy-tetrahydrodipicolinate synthase, gene dapA (HY04AAS1_0358), UniProt B4U7D7, EC 4.3.3.7
  L-aspartate 4-semialdehyde + pyruvate = (2S,4S)-4-hydroxy-2,3,4,5-tetrahydrodipicolinate + H2O + H(+) [RHEA:34171]
  Location: Cytoplasm
  Evidence for the pathway: by sequence model

Sub-pathway: DL-2,6-diaminopimelate from LL-2,6-diaminopimelate
Step 1 of 1: Diaminopimelate epimerase, gene dapF (HY04AAS1_1165), UniProt B4U9P0, EC 5.1.1.7
  (2S,6S)-2,6-diaminopimelate = meso-2,6-diaminopimelate [RHEA:15393]
  Location: Cytoplasm
  Function: Catalyzes the stereoinversion of LL-2,6-diaminopimelate (L,L-DAP) to meso-diaminopimelate (meso-DAP), a precursor of L-lysine and an essential component of the bacterial peptidoglycan.
  Evidence for the pathway: by sequence model
